GMP biosynthesis in Blochmanniella pennsylvanica (strain BPEN)

Class: Purine metabolism

Sub-pathway: GMP from XMP (L-Gln route)
Step 1 of 1: GMP synthase [glutamine-hydrolyzing], gene guaA (BPEN_546), UniProt Q492E5, EC 6.3.5.2
  XMP + L-glutamine + ATP + H2O = GMP + L-glutamate + AMP + diphosphate + 2 H(+) [RHEA:11680]
  Evidence for the pathway: by sequence model
